# cysteine-rich protein 1
KEGG ortholog K24412
Symbol: CRIP1, CRP1

[Functional classification]
* KEGG Orthology (KO) > Brite Hierarchies > Protein families: signaling and cellular processes > Domain-containing proteins not elsewhere classified
* Domain-containing proteins not elsewhere classified > LIM domain-containing proteins > CRP family proteins

[Genes in model organisms]
* Homo sapiens (human): CRIP1
* Mus musculus (house mouse): Crip1
* Caenorhabditis elegans (nematode): valv-1, exc-9
* Rattus norvegicus (rat): Crip1
* Danio rerio (zebrafish): crip1

[References]
* Tsui SK et al. Isolation and characterization of a cDNA that codes for a LIM-containing protein which is developmentally regulated in heart. Biochem Biophys Res Commun 205:497-505 (1994) PMID:7999070
